Pathway figure: Comprehensive insight into the correlation between ncRNAs and the Wnt/Beta-catenin signalling pathway in gastric cancer pathogenesis
Paper: A comprehensive insight into the correlation between ncRNAs and the Wnt/β-catenin signalling pathway in gastric cancer pathogenesis. Roozbeh Akhavanfar, et al. Cell Commun Signal. 2023;21:166. PMC10308667, F2
Candidate Homo sapiens genes, from OCR of the figure and alias matching: DKK1, GSK3B, NKD1, APC, CTNNB1

Caption: miRNAs directly regulate the components of canonical Wnt signaling in GC
